Equation: a 7beta-hydroxysteroid + NADP(+) = a 7-oxosteroid + NADPH + H(+)
Left side:
- a 7beta-hydroxysteroid [7β-hydroxy steroid]: CHEBI:35349; formula C19H31OR, charge 0; SMILES *C1CCC2C3C(CCC12C)C1(C)CCCCC1C[C@@H]3O
- NADP(+) [NADP(3−)]: CHEBI:58349; formula C21H25N7O17P3, charge -3; SMILES NC(=O)c1ccc[n+]([C@@H]2O[C@H](COP(=O)([O-])OP(=O)([O-])OC[C@H]3O[C@@H](n4cnc5c(N)ncnc54)[C@H](OP(=O)([O-])[O-])[C@@H]3O)[C@@H](O)[C@H]2O)c1
Right side:
- a 7-oxosteroid [7-oxo steroid]: CHEBI:47789; formula C19H29OR, charge 0; SMILES *C1CCC2C3C(=O)CC4CCCCC4(C)C3CCC12C
- NADPH [NADPH(4−)]: CHEBI:57783; formula C21H26N7O17P3, charge -4; SMILES NC(=O)C1=CN([C@@H]2O[C@H](COP(=O)([O-])OP(=O)([O-])OC[C@H]3O[C@@H](n4cnc5c(N)ncnc54)[C@H](OP(=O)([O-])[O-])[C@@H]3O)[C@@H](O)[C@H]2O)C=CC1
- H(+) [hydron]: CHEBI:15378; formula H, charge 1; SMILES [H+]
Reaction SMILES (left to right): *C1CCC2C3C(CCC12C)C1(C)CCCCC1C[C@@H]3O.NC(=O)C1=CC=C[N+]([C@@H]2O[C@H](COP(=O)([O-])OP(=O)([O-])OC[C@H]3O[C@@H](N4C=NC5=C4N=CN=C5N)[C@H](OP(=O)([O-])[O-])[C@@H]3O)[C@@H](O)[C@H]2O)=C1>>*C1CCC2C3C(=O)CC4CCCCC4(C)C3CCC12C.NC(=O)C1=CN([C@@H]2O[C@H](COP(=O)([O-])OP(=O)([O-])OC[C@H]3O[C@@H](N4C=NC5=C4N=CN=C5N)[C@H](OP(=O)([O-])[O-])[C@@H]3O)[C@@H](O)[C@H]2O)C=CC1.[H+]
Status: approved, chemically balanced.
Specific form of: a secondary alcohol + NADP(+) = a ketone + NADPH + H(+) (RHEA:19257)
General form of 7 reaction(s):
- 7-oxocholesterol + NADPH + H(+) = 7beta-hydroxycholesterol + NADP(+) (RHEA:68656)
- 7-oxo-25-hydroxycholesterol + NADPH + H(+) = 7beta-25-dihydroxycholesterol + NADP(+) (RHEA:68860)
- glycoursodeoxycholate + NADP(+) = 7-oxoglycolithocholate + NADPH + H(+) (RHEA:68976)
- tauroursodeoxycholate + NADP(+) = 7-oxotaurolithocholate + NADPH + H(+) (RHEA:68980)
- 7-oxopregnenolone + NADPH + H(+) = 7beta-hydroxypregnenolone + NADP(+) (RHEA:69436)
- 3beta-hydroxy-5-androstene-7,17-dione + NADPH + H(+) = 3beta,7beta-dihydroxyandrost-5-en-17-one + NADP(+) (RHEA:69452)
- 3beta-hydroxy-5alpha-androstane-7,17-dione + NADPH + H(+) = 3beta,7beta-dihydroxy-5alpha-androstan-17-one + NADP(+) (RHEA:69456)

Enzymes curated in Swiss-Prot (13 proteins, 13 organisms):
- Clostridium sardiniense (Clostridium absonum): hdhb (G9FRD6; physiological direction right-to-left; experimental; PMID:22198717)
- Collinsella aerofaciens (strain ATCC 25986 / DSM 3979 / JCM 10188 / KCTC 3647 / NCTC 11838 / VPI 1003): COLAER_02088 (A4ECA9; physiological direction left-to-right and right-to-left; experimental; PMID:21181147, PMID:27006087, PMID:6954878)
- Homo sapiens (Human): HSD11B1 (P28845; physiological direction right-to-left; experimental; PMID:14973125, PMID:15095019, PMID:15152005, PMID:17593962, PMID:21453287)
- Mediterraneibacter gnavus (Ruminococcus gnavus): (R9UAM1; physiological direction right-to-left; experimental; PMID:23729502)
- Mus musculus (Mouse): Hsd11b1 (P50172; physiological direction right-to-left; experimental; PMID:23415904)
- Bos taurus (Bovine): (Q8HZJ8; physiological direction right-to-left; by similarity)
- Cavia porcellus (Guinea pig): HSD11B1 (Q6QLL4; physiological direction right-to-left; by similarity)
- Mediterraneibacter gnavus (strain ATCC 29149 / DSM 114966 / JCM 6515 / VPI C7-9) (Ruminococcus gnavus): RUMGNA_02585 (A7B4V1; physiological direction right-to-left; curator inference; PMID:23729502)
- Mesocricetus auratus (Golden hamster): HSD11B1 (Q6R0J2; physiological direction right-to-left; by similarity)
- Oryctolagus cuniculus (Rabbit): HSD11B1 (Q7M3I4; physiological direction right-to-left; by similarity)
- Ovis aries (Sheep): HSD11B1 (P51975; physiological direction right-to-left; by similarity)
- Rattus norvegicus (Rat): Hsd11b1 (P16232; physiological direction right-to-left; by similarity)
- Saimiri sciureus (Common squirrel monkey): HSD11B1 (Q29608; physiological direction right-to-left; by similarity)

Literature: PMID:6758698, PMID:23729502, PMID:6945134, PMID:6954878

Enzyme classification: EC 1.1.1.201, 7beta-hydroxysteroid dehydrogenase (NADP(+))
Gene Ontology function: GO:0047022 7-beta-hydroxysteroid dehydrogenase (NADP+) activity
Cross-references: MetaCyc 1.1.1.201-RXN; KEGG R03753
Rhea entry RHEA:20233.
